Histone deacetylase inhibition leads to Neural tube defects
Key event relationship 2699, AOP-Wiki
Upstream event: Histone deacetylase inhibition
Downstream event: Neural tube defects

Part of:
- Ceramide synthase inhibition leading to neural tube defects (AOP 449)